A KEGG ortholog group

[Pathways]
* Efferocytosis (map04148)
* Cell adhesion molecules (map04514)
* Leukocyte transendothelial migration (map04670)
* Malaria (map05144)
* Fluid shear stress and atherosclerosis (map05418)

[Functional classification]
* KEGG Orthology (KO) > Brite Hierarchies > Protein families: signaling and cellular processes > CD molecules
* KEGG Orthology (KO) > Brite Hierarchies > Protein families: signaling and cellular processes > Glycosaminoglycan binding proteins
* KEGG Orthology (KO) > Brite Hierarchies > Protein families: signaling and cellular processes > Lectins
* CD molecules > Proteins
* Glycosaminoglycan binding proteins > Heparan sulfate / Heparin > Adhesion molecules of cell surface
* Lectins > I-type lectins (Siglecs)

This ortholog is platelet/endothelial cell adhesion molecule.
KEGG ortholog K06471
Symbol: PECAM1, CD31

[Genes in model organisms]
* Homo sapiens (human): PECAM1
* Mus musculus (house mouse): Pecam1
* Rattus norvegicus (rat): Pecam1
* Danio rerio (zebrafish): pecam1b, pecam1a

[References]
* Stockinger H et al. Molecular characterization and functional analysis of the leukocyte surface protein CD31. J Immunol 145:3889-97 (1990) PMID:1700999
